# UDP-N-acetyl-alpha-D-glucosamine
Type: small molecule
Organism: Homo sapiens
Identifier: CHEBI:16264

Curated causal relations that act on it:
GNE (Bifunctional UDP-N-acetylglucosamine 2-epimerase/N-acetylmannosamine kinase) down-regulates the quantity of UDP-N-acetyl-alpha-D-glucosamine (small molecule) by chemical modification.
  Evidence (PMID 10745088): UDP-GlcNAc 2-epimerase is a bifunctional enzyme and catalyzes the first two steps of neuraminic acid synthesis in the cytosol, the conversion of UDP-N-acetylglucosamine to ManAc and the phosphorylation to ManAc-6-phosphate.